disintegrin and metalloproteinase domain-containing protein 23
KEGG ortholog K06837
Symbol: ADAM23
EC: 3.4.24.-

## Functional classification
* KEGG Orthology (KO) > Brite Hierarchies > Protein families: metabolism > Peptidases
* Enzymes > 3. Hydrolases > 3.4  Acting on peptide bonds (peptidases) > 3.4.24  Metalloendopeptidases > 3.4.24.-
* Peptidases > Metallo Peptidases > Family M12: astacin/adamalysin family

## Genes in model organisms
* Homo sapiens (human): ADAM23
* Mus musculus (house mouse): Adam23
* Rattus norvegicus (rat): Adam23
* Danio rerio (zebrafish): adam23a

## References
* Sagane K et al. Cloning and chromosomal mapping of mouse ADAM11, ADAM22 and ADAM23. Gene 236:79-86 (1999) doi:10.1016/S0378-1119(99)00253-X
* Kim HA et al. Leucine-rich glioma inactivated 3 regulates adipogenesis through ADAM23. Biochim Biophys Acta 1821:914-22 (2012) doi:10.1016/j.bbalip.2012.02.010
